Relations between molecules in a Homo sapiens pathway from INOH.
Pathway Commons derived these pairs by rule from the database's reactions. Any PMIDs belong to those reactions, and may not test the pair. Where INOH names a whole class, such as kinases, every member is listed, tested or not.

- Found in complexes with one another: CREBBP, NOTCH1, NOTCH2, NOTCH3, NOTCH4.
- Found in complexes with one another: EP300, NOTCH1, NOTCH2, NOTCH3, NOTCH4 [PMID 15546612].

Genes (6): CREBBP, EP300, NOTCH1, NOTCH2, NOTCH3, NOTCH4

Pathway: C. elegans Notch signaling pathway ( Notch signaling pathway Diagram )